Reaction: S-Adenosyl-L-methionine + S-Octyl-Leu-Ala-Arg-Tyr-Lys-Cys <-> S-Adenosyl-L-homocysteine + S-Octyl-Leu-Ala-Arg-Tyr-Lys-Cys methyl ester (SABIO-RK)
MetaNetX Reaction: MNXR131134

Rattus norvegicus: protein-S-isoprenylcysteine O-methyltransferase (EC 2.1.1.100), Icmt (Q9WVM4). Source: Identification of a C-terminal protein carboxyl methyltransferase in rat liver membranes utilizing a synthetic farnesyl cysteine-containing peptide substrate (PMID 2398053).
  - S-Octyl-Leu-Ala-Arg-Tyr-Lys-Cys + S-Adenosyl-L-methionine => S-Adenosyl-L-homocysteine + S-Octyl-Leu-Ala-Arg-Tyr-Lys-Cys methyl ester; tissue liver; pH 7.6, 37 °C; Vmax 4.233e-10 mol s^-1 g^-1, concentration(S-Adenosyl-L-methionine) 1e-05 M, Km(S-Octyl-Leu-Ala-Arg-Tyr-Lys-Cys) 0.00176 M, concentration(unknown compound) 2.1 mg/ml, concentration(S-Octyl-Leu-Ala-Arg-Tyr-Lys-Cys) 0 to 8.2e-05 M